MNXR164243: deoxyribodipyrimidine photo-lyase

Reaction: a dimer of non-adjacent pyrimidine nucleosides in DNA (MNXM1096814) + hnu (MNXM517) = 2 a pyrimidine nucleoside in DNA (MNXM743872)
Not balanced or not checked.
EC numbers: 4.1.99.3 (deoxyribodipyrimidine photo-lyase)

The same reaction in each source database:
- MetaCyc RXN-19244: a dimer of non-adjacent pyrimidine nucleosides in DNA + hν => 2 a pyrimidine nucleoside in DNA
